Organism: Caenorhabditis elegans

Components:
1. pptr-2 (UniProt A9UJN4)
2. manganese(2+) (CHEBI:29035)
3. let-92 (Serine/threonine-protein phosphatase 2A catalytic subunit, UniProt G5EGK8)
4. paa-1 (Probable serine/threonine-protein phosphatase PP2A regulatory subunit, UniProt Q09543)

EC: 3.1.3.16
Evidence: biological system reconstruction evidence based on inference from background scientific knowledge used in manual assertion (ECO:0005547)
References: PMID 23336080

Complex: PP2A-PPTR-2 phosphatase complex
Complex Portal accession: CPX-1368

Predicted serine/threonine phosphatase complex with phosphatase activity driven by let-92.

Properties: The complex consists of a common heterodimeric core enzyme, composed of catalytic subunit let-92 (serine/threonine protein phosphatase), and constant regulatory subunit paa-1, that associates with a variety of regulatory subunits which confer distinct properties to the holoenzyme. In this complex the core holoenzyme interacts with the regulatory subunit pptr-2.

Gene Ontology: protein phosphatase type 2A complex (GO:0000159); phosphoprotein phosphatase activity (GO:0004721)